MNXR196001: reduced-(S)-usnate:NAD+ oxidoreductase (ether-bond-forming)

Reaction: NADH + (S)-usnate + 2 H(+) = (6R)-2-acetyl-6-(3-acetyl-2,4,6-trihydroxy-5-methylphenyl)-3-hydroxy-6-methylcyclohexa-2,4-dien-1-one + NAD(+)
Mass and charge balanced.
EC numbers: 1.1.1.199 ((S)-usnate reductase)

The same reaction in each source database:
- KEGG R07345 (reduced-(S)-usnate:NAD+ oxidoreductase (ether-bond-forming)): (-)-Usnic acid + NADH + H+ <=> (6R)-2-Acetyl-6-(3-acetyl-2,4,6-trihydroxy-5-methylphenyl)-3-hydroxy-6-methyl-2,4-cyclohexadien-1-one + NAD+
- MetaCyc 1.1.1.199-RXN: (-)-usnate + NADH + 2 H+ => reduced-(S)-usnate + NAD+
- Rhea 21876: (6R)-2-acetyl-6-(3-acetyl-2,4,6-trihydroxy-5-methylphenyl)-3-hydroxy-6-methylcyclohexa-2,4-dien-1-one + NAD(+) = (S)-usnate + NADH + 2 H(+)
